Reaction: UDP (MNXM1102130) + Forssman antigen (MNXM734241) = UDP-N-acetyl-D-galactosamine (MNXM730213) + Globoside (MNXM736490)
Not balanced or not checked.

The same reaction in each source database:
- KEGG: UDP-N-acetyl-D-galactosamine + Globoside <=> UDP + Forssman antigen

Names: globoside alpha-N-acetylgalactosaminyltransferase
EC numbers: 2.4.1.88 (globoside alpha-N-acetylgalactosaminyltransferase)
Source identifiers: KEGG R05965
MetaNetX MNXR148580
